Regulon: PrpR regulon
Species: Shewanella sp MR-4
Database: RegPrecise 3
Biological process: Methylcitrate utilization
Effector: 2-methylcitrate
Regulator family: GntR/Others
Regulator locus tag: Shewmr4_3628
Regulog: PrpR - Shewanellaceae
Regulator type: Transcription factor
Regulation mode: repressor
Size: 5 genes in 1 operons
Method: comparative genomics reconstruction; positions are relative to the first gene's start codon

Regulated operons:
- prpR-prpB-prpC-acnD-prpF. Sites: ATTGTCGACAAT at -209 (score 5.9); ATTGTTGACAAT at -77 (score 5.2); ATTGTCGACAAT at -38 (score 5.9). Genes: prpR (Shewmr4_3628): Propionate catabolism operon transcriptional regulator of GntR family; prpB (Shewmr4_3629): Methylisocitrate lyase (EC 4.1.3.30); prpC (Shewmr4_3630): 2-methylcitrate synthase (EC 2.3.3.5); acnD (Shewmr4_3631): Aconitate hydratase, predicted 2-methylcitrate dehydratase FeS dependent (EC 4.2.1.79); prpF (Shewmr4_3632): Aconitase accessory protein PrpF.
